Category: Acrosome
Organism: Homo sapiens
Source: HPA subcellular, location

Members (119):
1. ACRV1, ACTL7A, ACTL9, ACTRT3, ANK2, ARL13A, ARL13B, ATAD3A, ATAD3B, ATP8A2, B9D1, BBS4, BBS5, BBS9, BCL2L1, C2CD3, C2CD6, C7orf33, CACNA1B, CACNA1G, CACNA1I, CACNA1S, CAPN11, CCDC181, CCDC39, CCDC91, CDK1, CEP135, COX5B, CPAP, DCDC2, DCST1, DCTN1, DKKL1, DNAAF6, DNAL1, DNAL4, DYNLT1, FAF1, FAM187A, FMR1NB, H3-3A, H3-4, H3-5, H3-7, H3C11, H3C15, H3Y1, H3Y2, HAUS6
2. HIP1, IL4I1, IQCN, ITGB6, ITLN1, IZUMO2, IZUMO3, KIF17, KIF4A, KIF4B, KLC1, LRPPRC, LY6K, MAP4, MERTK, MROH2B, MSGN1, NDUFB11, NSF, ODAD2, ODAD4, PMFBP1, PRSS55, PSMD7, RAB11FIP5, REEP6, RP2, RPAP3, RPS27A, RSPH1, RSPH9, SBDS, SCNN1A, SLC26A3, SLC26A8, SLC8A3, SLC9B1, SORD, SPACA1, SPACA3, SPACA4, SPACA7, SPACDR, SPAG16, SPAG8, SPATA31A1, SPATA31A3, SPATA31A5, SPATA31A6, SPATA31A7
3. SPATA31F1, SPESP1, SPINK2, SRPK2, SSX2IP, SUGT1, TOPAZ1, TP53I11, TRIP13, TULP4, UBA52, UBB, UBC, UBR4, ULK3, USH2A, VPS37A, WBP11, WDR54